AHC1 (SGD:S000005549)
GO-CAM causal activity model. Organism: Saccharomyces cerevisiae S288C.

Annotated activities:
- AHC1 acts in replication-born double-strand break repair via sister chromatid exchange [mutant phenotype: PMID 23357952]
Other statements:
- AHC1 (contributes to histone acetyltransferase activity) [direct assay: PMID 10490601]
- AHC1 (part of ADA complex) [direct assay: PMID 10490601]